MNXR96190: UDP-GlcNAc:betaGal beta-1,3-N-acetylglucosaminyltransferase 3, Golgi apparatus

Reaction: UDP (MNXM1102128) + Gal-GlcNAc-Gal globoside (homo sapiens) (MNXM8629) = UDP-alpha-D-galactose (MNXM1104754) + GlcNAc-Gal globoside (homo sapiens) (MNXM11679)
Not balanced or not checked.
Compounds:
- UDP (MNXM1102128; chebi:58223), C9H11N2O12P2, charge -3, SMILES O=C1C=CN([C@@H]2O[C@H](COP(=O)([O-])OP(=O)([O-])[O-])[C@@H](O)[C@H]2O)C(=O)N1
- Gal-GlcNAc-Gal globoside (homo sapiens) (MNXM8629; biggM:galacglcgalgbside_hs), C73H125N4O43*, charge 0, SMILES [*]C(=O)N[C@@H](CO[C@@H]1O[C@H](CO)[C@@H](O[C@@H]2O[C@H](CO)[C@H](O)[C@H](O[C@@H]3O[C@H](CO)[C@@H](O[C@@H]4O[C@H](CO[C@@H]5O[C@H](CO)[C@@H](O[C@@H]6O[C@H](CO)[C@H](O)[C@H](O)[C@H]6O)[C@H](O)[C@H]5NC(C)=O)[C@H](O)[C@H](O[C@@H]5O[C@H](CO)[C@@H](O[C@@H]6O[C@H](CO)[C@H](O)[C@H](O)[C@H]6O)[C@H](O)[C@H]5NC(C)=O)[C@H]4O)[C@H](O)[C@H]3NC(C)=O)[C@H]2O)[C@H](O)[C@H]1O)[C@H](O)/C=C/CCCCCCCCCCCCC
- UDP-alpha-D-galactose (MNXM1104754; chebi:66914), C15H22N2O17P2, charge -2, SMILES O=C1C=CN([C@@H]2O[C@H](COP(=O)([O-])OP(=O)([O-])O[C@H]3O[C@H](CO)[C@H](O)[C@H](O)[C@H]3O)[C@@H](O)[C@H]2O)C(=O)N1
- GlcNAc-Gal globoside (homo sapiens) (MNXM11679; biggM:acglcgalgbside_hs)

The same reaction in each source database:
- BiGG B3GNT35g (UDP-GlcNAc:betaGal beta-1,3-N-acetylglucosaminyltransferase 3, Golgi apparatus): H+ + Gal-GlcNAc-Gal globoside (homo sapiens) + UDP C9H11N2O12P2 = UDPgalactose + GlcNAc-Gal globoside (homo sapiens)
